Organism: Homo sapiens
Source: CollecTRI2
Regulator class: DNA-binding transcription factor
Content: signed links from curated resources and from text mining of abstracts (ExTRI2); counts in brackets are statements of an increase or a decrease

Activated targets (1):
- PPARG (peroxisome proliferator activated receptor gamma): ExTRI2 (2 up, 0 down); PMID 31000713

Repressed targets (1):
- PPARA (peroxisome proliferator activated receptor alpha): ExTRI2 (0 up, 3 down); PMID 38148374

Targets with no sign in the literature, given a positive sign by the database's default rules (1):
- CXCL3 (C-X-C motif chemokine ligand 3): ExTRI2; PMID 25114278, 32860515

Regulator: ZFP30 (ZFP30 zinc finger protein)
